mycolate (2 cyclopropanated rings) (cpd16001) in ModelSEED biochemistry

formula C78H151O3, charge -1, mass 1135.0

BiGG mycolate

Formed in:
- 2 H2O + carboxy hexacosanoyl-CoA + cyclopropanated alpha meroacid AMP (2 cyclopropane rings) <=> CoA + CO2 + AMP + 2 H+ + mycolate (2 cyclopropanated rings) (rxn10669)
Consumed in:
- mycolate (2 cyclopropanated rings) <=> mycolate compounds (all) (rxn10659)
- H+ + TRHL + keto mycolate (1 cyclopropanated rings) + mycolate (2 cyclopropanated rings) <=> 2 H2O + trehalose dimycolate (alpha mycolate+ketomycolate) (rxn10697)
- 2 H+ + TRHL + methoxy mycolate (1 cyclopropanated ring) + mycolate (2 cyclopropanated rings) <=> 2 H2O + trehalose dimycolate (alpha mycolate+methoxymycolate) (rxn10741)
- 2 H+ + TRHL + methoxy mycolate (2 cyclopropanated rings) + mycolate (2 cyclopropanated rings) <=> H2O + trehalose dimycolate (alpha mycolate+methoxymycolate) (rxn10748)
- 2 H+ + TRHL + keto mycolate (2 cyclopropanated rings) + mycolate (2 cyclopropanated rings) <=> 2 H2O + trehalose dimycolate (alpha mycolate+methoxymycolate) (rxn10758)
- mycolate (2 cyclopropanated rings) + M_Polyprenyl_mannose <=> H+ + M_PPM_mycolate___2_cyclopropanated_rings (rxn11359)